fagomine
Mus musculus, Comparative Toxicogenomics Database, MeSH C105643

Effects on cell and tissue processes:
- [Glyphosate affects carbohydrate metabolic process] which results in increased abundance of fagomine analog, in Testis (PMID 37087751)
- [bisphenol F affects heterocycle metabolic process] which results in increased abundance of fagomine, in Liver (PMID 38685157)
